# Fluphenazine hydrochloride (JAN/USP)
KEGG drug D00791
Also called: Prolixin (TN)

Properties:
Formula: C22H26F3N3OS. 2HCl
Exact mass: 509.1282
Mol weight: 510.44

Efficacy:
Antipsychotic, Dopamine D2 receptor antagonist

Targets:
DRD2

Pathways of the targets:
Neuroactive ligand-receptor interaction (hsa04080)
Dopaminergic synapse (hsa04728)

Metabolism:
Enzyme: CYP2D6

Class:
Neuropsychiatric agent
DG01478  Dopamine antagonist
DG01474  Dopamine D2-receptor antagonist
DG03200  Antipsychotic agent
DG01905  Phenothiazine antipsychotics
Metabolizing enzyme substrate
DG01644  CYP2D6 substrate

Products:
FLUPHENAZINE HYDROCHLORIDE (ANI Pharmaceuticals), FLUPHENAZINE HYDROCHLORIDE (Ajanta Pharma USA), FLUPHENAZINE HYDROCHLORIDE (Alembic Pharmaceuticals Limited), FLUPHENAZINE HYDROCHLORIDE (Alembic Pharmaceuticals), FLUPHENAZINE HYDROCHLORIDE (American Health Packaging), FLUPHENAZINE HYDROCHLORIDE (Amneal Pharmaceuticals NY LLC), FLUPHENAZINE HYDROCHLORIDE (Aurobindo Pharma Limited), FLUPHENAZINE HYDROCHLORIDE (AvPAK), FLUPHENAZINE HYDROCHLORIDE (AvPAK), FLUPHENAZINE HYDROCHLORIDE (Camber Pharmaceuticals), FLUPHENAZINE HYDROCHLORIDE (Chartwell RX), FLUPHENAZINE HYDROCHLORIDE (Coupler LLC), FLUPHENAZINE HYDROCHLORIDE (Coupler LLC), FLUPHENAZINE HYDROCHLORIDE (Dr. Reddy's Laboratories), FLUPHENAZINE HYDROCHLORIDE (Fresenius Kabi USA), FLUPHENAZINE HYDROCHLORIDE (Glenmark Pharmaceuticals), FLUPHENAZINE HYDROCHLORIDE (Golden State Medical Supply), FLUPHENAZINE HYDROCHLORIDE (Lannett Company), FLUPHENAZINE HYDROCHLORIDE (Major Pharmaceuticals), FLUPHENAZINE HYDROCHLORIDE (Marlex Pharmaceuticals), FLUPHENAZINE HYDROCHLORIDE (Novadoz Pharmaceuticals LLC), FLUPHENAZINE HYDROCHLORIDE (PAI Holdings), FLUPHENAZINE HYDROCHLORIDE (PAI Holdings), FLUPHENAZINE HYDROCHLORIDE (Proficient Rx LP), FLUPHENAZINE HYDROCHLORIDE (REMEDYREPACK), FLUPHENAZINE HYDROCHLORIDE (REMEDYREPACK), FLUPHENAZINE HYDROCHLORIDE (Taro Pharmaceuticals U.S.A.), FLUPHENAZINE HYDROCHLORIDE (Upsher-Smith Laboratories), FLUPHENAZINE HYDROCHLORIDE (Upsher-Smith Laboratories), FLUPHENAZINE HYDROCHLORIDE (Zameer Pharmaceuticals LLC), FLUPHENAZINE HYDROCHLORIDE (Zydus Lifesciences Limited), FLUPHENAZINE HYDROCHLORIDE (Zydus Pharmaceuticals (USA)), FLUPHENAZINE HYDROCHORIDE (Rising Pharma Holdings)

Classification:
Anatomical Therapeutic Chemical (ATC) classification > N NERVOUS SYSTEM > N05 PSYCHOLEPTICS > N05A ANTIPSYCHOTICS > N05AB Phenothiazines with piperazine structure > N05AB02 Fluphenazine
USP drug classification > Antipsychotics > 1st Generation/Typical > Fluphenazine
Drug groups > Neuropsychiatric agent > DG01478  Dopamine antagonist > DG01474  Dopamine D2-receptor antagonist > DG00874  Fluphenazine
Drug groups > Neuropsychiatric agent > DG03200  Antipsychotic agent > DG01905  Phenothiazine antipsychotics > DG00874  Fluphenazine
Drug groups > Metabolizing enzyme substrate > DG01644  CYP2D6 substrate > DG00874  Fluphenazine
Target-based classification of drugs > G Protein-coupled receptors > Rhodopsin family > Dopamine > DRD2
Drug metabolizing enzymes and transporters [br08309.html] > Drug metabolizing enzymes

Comment:
Phenothiazine derivarives
ATC code: N05AB02
Chemical structure group: DG00874
Product (DG00874): D00791<US> D00793<JP/US> D02163<JP>

Cross-references:
CAS: 146-56-5
PubChem: 7847856
ChEBI: 5126
LigandBox: D00791
NIKKAJI: J372.684C
